QTRT1: pathway-derived functional interactions
Reactome functional interaction network. Organism: Homo sapiens.

QTRT1 is functionally linked, without direction, to [same complex] QTRT2.